Curated lipid reactions of one Saccharomyces cerevisiae S288c enzyme (SwissLipids):

1. 1,2-diacyl-sn-glycero-3-phospho-1D-myo-inositol => 1,2-diacyl-sn-glycero-3-phospho-1D-myo-inositol (RHEA:38692)
2. 1,2-diacyl-sn-glycero-3-phosphocholine => 1,2-diacyl-sn-glycero-3-phosphocholine (RHEA:38572)

Together, these records describe YM9582.04 (SEC14 cytosolic factor, P24280), Saccharomyces cerevisiae S288c.